MNXR106064: Resistance-Nodulation-Cell Division (RND)

Reaction: hydrogencarbonate [side 1] + 2,4-dinitrophenyl-S-glutathione [side 1] + lithocholate [side 2] = hydrogencarbonate [side 2] + 2,4-dinitrophenyl-S-glutathione [side 2] + lithocholate [side 1]
Mass and charge balanced. Transport between compartments.
EC numbers: 2.A.60.1.14

The same reaction in each source database:
- BiGG r2167 (Resistance-Nodulation-Cell Division (RND)): Bicarbonate [extracellular] + Lithocholate [cytosol] + S-glutathionyl-2-4-dinitrobenzene [extracellular] = Bicarbonate [cytosol] + Lithocholate [extracellular] + S-glutathionyl-2-4-dinitrobenzene [cytosol]
- VMH r2167: Bicarbonate [cytosol] + 1-(S-Glutathionyl)-2,4-Dinitrobenzene [cytosol] + lithocholate [extracellular] => Bicarbonate [extracellular] + 1-(S-Glutathionyl)-2,4-Dinitrobenzene [extracellular] + lithocholate [cytosol]
